Reaction: a reduced two electron carrier (MNXM36) + dihydroxyacetone (MNXM460) = glycerol (MNXM89612) + Acceptor (MNXM8975)
Not balanced or not checked.
Compounds:
- a reduced two electron carrier (MNXM36; metacycM:Donor-H2), H4*, charge 0, SMILES [H][*]([H])([H])[H]
- dihydroxyacetone (MNXM460; chebi:16016), C3H6O3, charge 0, SMILES O=C(CO)CO
- glycerol (MNXM89612; chebi:17754), C3H8O3, charge 0, SMILES OCC(O)CO
- Acceptor (MNXM8975; keggC:C00028)

The same reaction in each source database:
- MetaCyc: glycerol + an oxidized electron carrier = dihydroxyacetone + a reduced two electron carrier
- ModelSEED: Glycerol + Acceptor = Glycerone + Donor-H2

Names: glycerol dehydrogenase (acceptor); GLYCEROL-DEHYDROGENASE-ACCEPTOR-RXN.c; glycerol:(acceptor) 1-oxidoreductase; glycerol:acceptor 1-oxidoreductase
EC numbers: 1.1.99.22 (glycerol dehydrogenase (acceptor))
Source identifiers: MetaCyc GLYCEROL-DEHYDROGENASE-ACCEPTOR-RXN, ModelSEED rxn19851
MetaNetX MNXR115937
